Leptin signaling
Homo sapiens pathway, WikiPathways WP2034
Classified as: leptin system pathway

Leptin is a peptide hormone mainly synthesised and secreted from adipocytes. It is also expressed in other tissues including placenta, stomach and skeletal muscle. Leptin mediates its effects by binding to its receptor, leptin receptor (LEPR). LEPR belongs to gp130 family of cytokine receptor. LEPR is expressed in many tissues such as brain, adipose tissue, heart, placenta, lung and liver. Alternative splicing of LEPR results in six different isoforms, LEPRa, LEPRb, LEPRc, LEPRd, LEPRe and LEPRf. LEPRb is the longest isoform and possess signaling capacity. The role of other isoforms in leptin signaling is not clear. Leptin plays a major role in the regulation of energy homeostasis and regulate food intake and energy expenditure. Leptin is found to be transported to various regions of the brain across blood brain barrier. Impairment in leptin signaling across the blood brain barrier induces leptin resistance and thus obesity. Leptin is known to regulate reproduction, bone homeostasis and immune signaling. Leptin is also implicated in various physiological processers such as angiogenesis and hematopoiesis. LEPRb forms a homodimer and binds to leptin in 1:1 stoichiometry. This tetrameric receptor/ ligand complex appears to be essential for signaling. Leptin receptor lacks intrinsic kinase activity. It mediates multiple signaling pathways by binding to cytoplasmic kinases such as Janus Kinase 2 (JAK2). Activation of JAK2 by leptin promotes the tyrosine phosphorylation of LEPRb at Tyr-986, Try-1078 and Tyr-1141, thus activating LEPRb. Activation of leptin receptor with leptin activates signaling modules such as JAK/STAT, RAS/RAF/MAPK, IRS1/PI-3K, PLCγ and AMPK/ACC modules. Tyrosine phosphorylation of LEPRb induces binding of STATs to LEPRb. Binding of STATs to the phosphorylated residues of LEPR leads to the JAK2 mediated tyrosine phosphorylation and activation of STATs. Activated STATs translocate to the nucleus and induces expression of genes such as suppressor of cytokine signaling 3 (SOCS3) and TIMP metallopeptidase inhibitor 1 (TIMP1). SOCS3 mediates feedback inhibition of leptin pathway by binding to Tyr-986 residue of LEPR. Cytosolic PTP1B also negatively regulates leptin pathway by dephosphorylating JAK2 and STAT3. Binding of leptin to its receptor results in the phosphorylation of PTPN1. Phosphorylated PTPN11 provides a docking site for GRB2, resulting in the activation of ERK module through RAS-RAF-MEK signaling. Leptin induces the activation of PI-3K by promoting the interaction and formation of SH2B/JAK2/IRS complex. Activation PI-3K mediates the activation of activation of protein kinases such as protein kinase B (AKT1) and downstream signaling cascades such as mammalian target of rapamycin (MTOR), nitric oxide synthase 3 (NOS3) and phosphodiesterase 3A, cGMP-inhibited (PDE3A). Activated AKT also regulates glycogen synthase kinase 3 alpha/beta (GSK3A/B) proteins. IkappaB kinases (IKKs) are activated in response to AKT activation. Activated IKKs induce nuclear translocation of NF-kappaB. Leptin also regulates 5'-AMP-activated protein kinase (AMPK) signaling. AMPK function as energy sensor and is activated in response to rise in AMP to ATP ratio. Activated AMPK regulate fatty acid biosymthesis by regulating the activity the enzyme, fatty acid biosynthesis-acetyl-CoA carboxylase (ACC). PLC gamma is activated in response to leptin signaling. Activated PLC gamma regulate intracellular calcium levels and also protein kinase C activation by hydrolysing phospholipid phosphatidylinositol-4,5-bisphosphate (PIP2) to inositol 1,4,5-triphosphate (IP3) and diacylglycerol (DAG).

Please access this pathway at NetSlim database.
If you use this pathway, please cite the following paper: Nanjappa, V., Raju, R., Muthusamy, B., Sharma, J., Thomas, J. K., Nidhina, P. A. H., Harsha, H. C., Pandey, A., Anilkumar G. and Prasad, T. S. K. (2011). A comprehensive curated reaction map of leptin signaling pathway. Journal of Proteomics and Bioinformatics. 4, 184-189.

Proteins on this pathway have targeted assays available via the CPTAC Assay Portal.

Steps of the pathway:
- vesicle is linked to Ligand
- SOCS3 -| LEPR
- SOCS3 -| JAK2 {P}
- LEPR -> IGF1R (KPNA4)
- LEPR -> ERBB2 {P}
- PTPN1 -> JAK2 {P} (PTPN1 dephosphorylates JAK2 and negatively regulates leptin signaling.)
- JAK2 {P} -> LEPR (Stimulation of leptin receptor with leptin induces tyrosine phosphorylation of LEPR by JAK2 in 293T cells transfected with leptin receptor.)
- JAK2 {P} => JAK2 {P}
- JAK2 {P} -> STAT3 {P}
- JAK2 {P} -> IRS1 {P}
- JAK2 {P} -> STAT5B {P}
- JAK2 {P} -> STAT1 {P}
- SHC1 {P} -> GRB2
- GRB2 -> SOS1 (dashed line)
- SOS1 -> HRAS {GTP} (dashed line)
- HRAS {GTP} -> RAF1 {P} (dashed line)
- RAF1 {P} -> MAP2K1 {P} (dashed line)
- MAP2K1 {P} -> MAPK3 {P}
- FYN {P} -> IRS1 {P}
- RHOA -> ROCK1 (dashed line)
- PTPN11 {P} -> JAK2 {P}
- PTPN11 {P} -> GRB2
- IP3 -> Ca2+ signaling (dashed line)
- Ca2+ signaling -> FOXO1 {P} (dashed line)
- DAG -> PKC pathway (dashed line)
- AKT1 {P} -> BAD {P} (dashed line)
- MTOR {P} -> RPS6KB1 {P} (dashed line)
- MTOR {P} -> EIF4EBP1 {P} (dashed line)
- MTOR {P} -> EIF4E {P} (dashed line)
- RPS6KB1 {P} -> RPS6 {P} (dashed line)
- EIF4EBP1 {P} drives transcription or translation of IL1RN RNA
- EIF4EBP1 {P} drives transcription or translation of IL1B RNA
- CY => NU
- NU => CY
- PRKAA2 {P} -> ACACA {P} (dashed line)
- STAT3 -> KHDRBS1 {P}
- STAT3 -> ESR1
- STAT3 -> STAT3 {P} (dashed line)
- STAT1 -> STAT1 {P} (dashed line)
- SOCS7 -| STAT1 {P}
- SH2B1 -> PIK3R1 {P} (Stimulation of leptin receptor with leptin induces the interaction of IRS with PIK3R1 and PIK3R2 in HEK293, SH-SY5Y cells and mouse skeletal muscle.)
- PIK3R1 {P} -> PIP3 (dashed line)
- PIP3 -> PIP2 (dashed line)
- ACACB {P} -> Regulation of (dashed line)
- PTEN {P} -| PIK3R1 {P}
- ROCK2 -> CFL2 {P} (dashed line)
- CFL2 {P} -> Actin cytoskeletal (dashed line)
- STAT3 -> STAT1 {P} (dashed line)
- PIK3R2 {P} -> AKT1 {P} (dashed line)
- ESR1 -> ESR1 (dashed line)
- reorganization -> MAPK14 {P} (dashed line)
- MAPK1 {P} -> CREB1 {P} (dashed line)
- MAPK1 {P} -> ELK1 {P} (dashed line)
- MAPK1 {P} -> RPS6KA1 {P} (dashed line)
- CREB1 {P} -> CREB1 {P} (dashed line)
- CREB1 {P} drives transcription or translation of CCND1 RNA
- RPS6KA1 {P} -| RELA {P}
- RELA {P} drives transcription or translation of BAX RNA
- IKBKG {P} -> NFKB1 (dashed line)
- NFKB1 -> (RELA {P}, REL, NFKB1) (dashed line)
- (RELA {P}, REL, NFKB1) drives transcription or translation of BCL2L1 RNA
- cAMP -> AMP (dashed line)
- ESR1 -> STAT3
- STAT3 -> SP1
- STAT3 -> NCOA1
- STAT3 drives transcription or translation of TIMP1 RNA

Also drawn, without a connecting line: LEP

Gene products (77): LEPR, STAT1, PLCG2, SHC1, JAK2, PLCG1, RAF1, TIMP1, GRB2, NCOA1, LEP, PIK3R2, PIK3R1, STAT3, SH2B1, SP1, KHDRBS1, SOCS7, PTPN11, SOCS3, ERBB2, KPNA4, ESR1, FYN, SRC, FOXO1, MTOR, AKT1, RELA, CISH, SOCS2, IKBKG, CHUK, IKBKB, ACACB, MAPK8, EIF4E, EIF4EBP1, STAT5B, GSK3B, PTEN, MAP2K2, MAP2K1, MAPK14, ACACA, GSK3A, BAX, NOS3, PTK2, CFL2, RPS6, CREB1, PRKAA2, BAD, RPS6KA1, IRS1, SOS1, HRAS, MAPK1, MAPK3, PTPN1, PDE3B, NFKB1, REL, BCL2L1, ELK1, RPS6KB1, IL1RN, IL1B, PRKAA1, CCND1, JAK1, RHOA, ROCK1, CDC42, RAC1, ROCK2

Diagram labels: Legend; mRNA; Protein; Enzyme complex; Auto catalysis; Acetylation; Methylation; Demethylation; Palmitoylation; Proteolytic cleavage; Induced catalysis; Induced activation; Small molecule; Molecule; Translocation; Plasma membrane; Cytoplasm; Extracellular; Endosome; Endoplasmic reticulum; Golgi apparatus; Mitochondrion; Nucleus
References:
- Kandasamy K et al. (2010) NetPath: a public resource of curated signal transduction pathways. Genome Biol. PMID 20067622